Caption: Summary of some kinase-mediated interactions between the purine biosynthetic pathway, its intermediates and energy metabolism in the cell.
Paper: The purinosome, a multi-protein complex involved in the de novo biosynthesis of purines in humans. Hong Zhao, et al. Chem Commun (Camb). ;49(40):10.1039/c3cc41437j. PMC3877848, F6
Pathway figure: Purine biosynthetic pathway, its intermediates and energy metabolism in the cell
